Organism: Homo sapiens
Source: DisGeNet, disease

Members (2):
- ADGRV1, PDZD7

Category: Usher syndrome, type 2C